Organism: Homo sapiens
Source: CORUM
Cell line: human plasma
Purification: fluorescence polarization spectroscopy
Reference: PMID 8639713

Subunits (2):
- TTR (transthyretin): Transthyretin
- RBP4 (retinol binding protein 4): Retinol-binding protein 4

Complex: RBP4-TTR complex
The removal o f retinol from holoRBP leads to a six-fold weaker affinity for TTR. Retinoic acid-RBP possesses a four-fold weaker affinity for TTR. compared with retinol- RBP.
Functions: vitamin A metabolic process; retinal binding; vitamin A transport
